MNXR152700: 2-Hydroxy-5-methyl-cis,cis-muconate 2-Oxo-5-methyl-cis-muconate isomerase

Reaction: 2 H(+) + (E)-5-methyl-2-oxo-3-hex-3-enedioate = 2-hydroxy-5-methyl-cis,cis-muconic acid
Mass and charge balanced.
EC numbers: 5.3.2.-

The same reaction in each source database:
- ModelSEED rxn03690 (2-Hydroxy-5-methyl-cis,cis-muconate 2-Oxo-5-methyl-cis-muconate isomerase; 2-Hydroxy-5-methyl-cis,cis-muconate 2-Oxo-5-methyl-cis-muconate; 4-oxalocrotonate tautomerase (pXylene); R05389; isomerase): 2-Hydroxy-5-methyl-cis,cis-muconate = 2-Oxo-5-methyl-cis-muconate
